Mitogen-activated protein kinase kinase kinase 9 (gene MAP3K9, UniProt P80192, HMDBP08754, locus 14q24.3-q31); also called Mixed lineage kinase 1

Organism: Homo sapiens
EC: 2.7.11.25
General function: Involved in protein kinase activity
Specific function: Activates the JUN N-terminal pathway
Domains: Pkinase (PF00069), SH3_2 (PF07653)

Associated metabolites
Magnesium; Adenosine triphosphate; ADP

Gene Ontology
Function: protein serine/threonine kinase activity; protein kinase activity; atp binding; adenyl ribonucleotide binding; purine nucleoside binding; nucleoside binding; kinase activity; transferase activity, transferring phosphorus-containing groups; transferase activity; adenyl nucleotide binding; binding; catalytic activity
Process: protein amino acid phosphorylation; phosphorylation; phosphate metabolic process; phosphorus metabolic process; cellular metabolic process; metabolic process

References
PMID 15489334, PMID 18691976, PMID 19369195, PMID 17344846, PMID 8477742, PMID 15610029